Mir705 (MGI:MGI:3629673)
Organism: Mus musculus
Type: Gene Ontology causal activity model

Annotated activities:
- Mir705 acts causally upstream of or within response to muscle activity [direct assay: PMID 20086200]
- Mir705 acts causally upstream of or within response to oxygen levels [direct assay: PMID 18723672]